MNXR137099: 4-Aminobenzenesulfonate transport via proton symport

Reaction: PMF (MNXM01) [side 1] + 4-aminobenzenesulfonate (MNXM6105) [side 1] = PMF (MNXM01) [side 2] + 4-aminobenzenesulfonate (MNXM6105) [side 2]
Mass and charge balanced. Transport between compartments.
Compounds:
- PMF (MNXM01; mnx:PMF), H, charge 1, SMILES [H+]
- 4-aminobenzenesulfonate (MNXM6105; chebi:20313), C6H6NO3S, charge -1, SMILES NC1=CC=C(S(=O)(=O)[O-])C=C1

The same reaction in each source database:
- ModelSEED rxn12584 (4-Aminobenzenesulfonate transport via proton symport): H+ [outside] + Sulfanilic acid [outside] = H+ [inside] + Sulfanilic acid [inside]
